Relations of Homo sapiens H2ACP1 in Comparative Toxicogenomics Database, through Pathway Commons
This database curates links between chemicals and genes. Its gene-to-gene pairs are inferred by rule, often only because both genes are linked to the same chemical, so the cited papers may not show a direct effect.

H2ACP1 has its state changed by AQP7 [PMID 11972053, 32406909]; AQP9 [PMID 11972053, 19341753, 32406909]; AS3MT [PMID 28537708, 32406909]; CTSL [PMID 23968587, 32406909]; GSTO1 [PMID 16930657, 32406909]; PNP [PMID 12928150, 19248796, 32406909]; SLCO1B1 [PMID 16479312, 32406909].
H2ACP1 is affected by (+)-catechin [PMID 24763279]; arsenite(3-) [PMID 32406909].
H2ACP1 is in a complex with G3BP1.